# isoguvacine
Type: synthetic organic

Targets:
- GABAA receptor α1 subunit [GABRA1] (agonist, full agonist, non-selective; human)
- GABAA receptor α2 subunit [GABRA2] (agonist, full agonist, non-selective; human)
- GABAA receptor α3 subunit [GABRA3] (agonist, full agonist, non-selective; human)
- GABAA receptor α4 subunit [GABRA4] (agonist, full agonist, non-selective; human)
- GABAA receptor α5 subunit [GABRA5] (agonist, full agonist, non-selective; human)
- GABAA receptor α6 subunit [GABRA6] (agonist, full agonist, non-selective; human)
- GABAA receptor ρ1 subunit [GABRR1] (agonist, partial agonist, non-selective; human)
- GABAA receptor ρ2 subunit [GABRR2] (agonist, partial agonist, non-selective; human)
- GABAA receptor ρ3 subunit [GABRR3] (agonist, partial agonist, non-selective; human)